Pathway: urea degradation
Organism: Citrobacter koseri (strain ATCC BAA-895 / CDC 4225-83 / SGSC4696)

Class: Nitrogen metabolism

Sub-pathway: CO(2) and NH(3) from urea (urease route)
Step 1 of 1: Urease subunit gamma, gene ureA (CKO_04455), UniProt A8APU8, EC 3.5.1.5
  urea + 2 H2O + H(+) = hydrogencarbonate + 2 NH4(+) [RHEA:20557]
  Location: Cytoplasm
  Evidence for the pathway: by sequence model
Step 1 of 1: Urease subunit beta, gene ureB (CKO_04456), UniProt A8APU9, EC 3.5.1.5
  urea + 2 H2O + H(+) = hydrogencarbonate + 2 NH4(+) [RHEA:20557]
  Location: Cytoplasm
  Evidence for the pathway: by sequence model
Step 1 of 1: Urease subunit alpha, gene ureC (CKO_04457), UniProt A8APV0, EC 3.5.1.5
  urea + 2 H2O + H(+) = hydrogencarbonate + 2 NH4(+) [RHEA:20557]
  Cofactors: Ni cation
  Location: Cytoplasm
  Evidence for the pathway: by sequence model
